Organism: Homo sapiens

Complexes listed under this subunit:
1. [this subunit] x2 [PDB; PDB:3ky9]
2. [this subunit], LCP2 [PDB; PDB:2ror]
3. LAT, GRAP2, [this subunit], LCP2 [KEGG-MEDICUS]
4. SLP-76-PLC-gamma-1-VAV complex, alpha-TCR stimulated: [this subunit], PLCG1, LCP2 [CORUM, Compleat; PMID 17148460]

Subunit: VAV1